Reaction catalysed:
- (+)-copalyl diphosphate = (12E)-labda-8(17),12,14-triene + diphosphate
Rhea reactions: (+)-copalyl diphosphate = (12E)-labda-8(17),12,14-triene + diphosphate (RHEA:54640)
Cofactors recorded on its proteins: Mg(2+) (2)

Swiss-Prot proteins (2 in 2 organisms):
- Streptomyces anulatus (Streptomyces chrysomallus): rmnD (A0A0H5BN61)
- Streptomyces cyslabdanicus: cldD (A0A0H5BN57)

This is EC 4.2.3.193, (12E)-labda-8(17),12,14-triene synthase.
Class: Lyases (EC 4.-.-.-) > Carbon-oxygen lyases (EC 4.2.-.-) > Acting on phosphates (EC 4.2.3.-)
Comments:
- Isolated from the bacterium Streptomyces cyslabdanicus.
